L-1-PHOSPHATIDYL-GLYCEROL-P (cpd27341) in ModelSEED biochemistry

formula C8H11O13P2R2, charge -3; SMILES *C(=O)OC[C@H](COP(=O)([O-])OC[C@@H](O)COP(=O)([O-])[O-])OC(*)=O

Synonyms: 1-(3-sn-phosphatidyl)-sn-glycerol 3-phosphate; a phosphatidylglycerophosphate

MetaCyc L-1-PHOSPHATIDYL-GLYCEROL-P

Formed in:
- Glycerol-3-phosphate + CDPDIACYLGLYCEROL <=> CMP + H+ + L-1-PHOSPHATIDYL-GLYCEROL-P (rxn20547, EC 2.7.8.5)
- ATP + L-1-PHOSPHATIDYL-GLYCEROL <=> ADP + H+ + L-1-PHOSPHATIDYL-GLYCEROL-P (rxn26145)
Consumed in:
- H2O + L-1-PHOSPHATIDYL-GLYCEROL-P <=> Phosphate + L-1-PHOSPHATIDYL-GLYCEROL (rxn20526, EC 3.1.3.27)